MNXR102139: Transport of 11-octadecenoyl carnitine into the mitochondrial matrix

Reaction: (R)-carnitine (MNXM1105737) + Vaccenyl coenzyme A (MNXM4868) = CAR(18:1(11E)) (MNXM1371268) + 4 H(+) (MNXM1) + CoA (MNXM727276)
Mass and charge balanced.

The same reaction in each source database:
- BiGG OCD11COACPT1 (Transport of 11-octadecenoyl carnitine into the mitochondrial matrix): Coenzyme A + 11-octadecenoyl carnitine = L-Carnitine + Vaccenyl coenzyme A
- BiGG OCD11CRNCPT2 (Transport of 11-octadecenoyl carnitine into the mitochondrial matrix): L-Carnitine + Vaccenyl coenzyme A = Coenzyme A + 11-octadecenoyl carnitine
